Complex: Integrin alpha3-beta1 complex
Organism: Mus musculus
Complex Portal accession: CPX-3117
Also called: alpha-3/beta-1 integrin complex; alpha3-beta1 integrin complex
Assembly: Heterodimer

Cell adhesion, bi-directional signaling receptor which functions as a link between the extra-cellular matrix and the cytoskeleton. Receptor for fibronectin, laminin, collagen, epiligrin, thrombospondin and CSPG4 which its binds via the sequence R-G-D in the ligand.

Properties: Heterodimer of an alpha and a beta subunit. The alpha subunit is composed of an heavy and a light chain linked by a disulfide bond. The ligand-binding site forms in a region at the intersection of the integrin alpha-chain beta-propeller and the betaI domain, with the alpha chain being central in determining ligand specificity.

Gene Ontology: alpha3-beta1 integrin complex (GO:0034667); transmembrane signaling receptor activity (GO:0004888); integrin-mediated signaling pathway (GO:0007229); cell-matrix adhesion (GO:0007160)

Components:
- Itgb1 (Integrin beta-1, UniProt P09055), 1 copy
- Itga3 (Integrin alpha-3, UniProt Q62470), 1 copy

Evidence: biological system reconstruction evidence based on inference from background scientific knowledge used in manual assertion (ECO:0005547)
References: PMID 19693543, PMID 12297042